P2RY4: pathway-derived functional interactions
Reactome functional interaction network. Organism: Homo sapiens.

P2RY4 is functionally linked, without direction, to [same complex, shared input] GNAI1, GNAI2, GNAI3, GNAT3, GNB1, GNG2.
P2RY4 is inhibited by (-) [inhibition] GPSM1, GPSM3.